MNXR153069: Beta galactosyltransferase

Reaction: UDP + Lc4Cer = UDP-alpha-D-galactose + N-acetyl-beta-D-glucosaminyl-(1->3)-beta-D-galactosyl-(1->4)-beta-D-glucosylceramide
Not balanced or not checked.
Compounds:
- UDP (MNXM1102128; chebi:58223), C9H11N2O12P2, charge -3, SMILES O=C1C=CN([C@@H]2O[C@H](COP(=O)([O-])OP(=O)([O-])[O-])[C@@H](O)[C@H]2O)C(=O)N1
- Lc4Cer (MNXM728041; biggM:galacglcgalgluside_cho)
- UDP-alpha-D-galactose (MNXM1104754; chebi:66914), C15H22N2O17P2, charge -2, SMILES O=C1C=CN([C@@H]2O[C@H](COP(=O)([O-])OP(=O)([O-])O[C@H]3O[C@H](CO)[C@H](O)[C@H](O)[C@H]3O)[C@@H](O)[C@H]2O)C(=O)N1
- N-acetyl-beta-D-glucosaminyl-(1->3)-beta-D-galactosyl-(1->4)-beta-D-glucosylceramide (MNXM729845; biggM:acglcgalgluside_cho)
EC numbers: 2.4.1.86 (N-acetyl-beta-D-glucosaminide beta-(1,3)-galactosyltransferase)

The same reaction in each source database:
- BiGG B3GALTg_cho (Beta galactosyltransferase): H+ + UDP C9H11N2O12P2 + Lc4Cer = UDPgalactose + N-acetyl-beta-D-glucosaminyl-(1->3)-beta-D-galactosyl-(1->4)-beta-D-glucosylceramide
